GR signaling pathway
Cellular Processing of the Glucocorticoid Receptor Gene and Protein: New Mechanisms for Generating Tissue-specific Actions of Glucocorticoids. Robert H. Oakley, et al. J Biol Chem. 2011 Feb 4;286(5):3177-3184. PMC3030321, F1

GR signaling pathway. Upon binding glucocorticoids, cytoplasmic GR undergoes a change in conformation (activation), becomes hyperphosphorylated (P), dissociates from accessory proteins, and translocates into the nucleus, where it regulates gene expression. GR enhances or represses transcription of target genes by direct GRE binding (A), by tethering itself to other transcription factors apart from DNA binding (B), or in a composite manner by both direct GRE binding and interactions with transcription factors bound to neighboring sites (C). Inset, GR is composed of an NTD, a DBD, a hinge region (H), and an LBD. Regions involved in transcriptional activation (AF1 and AF2), dimerization, nuclear localization, and chaperone hsp90 binding are indicated. Position numbers are for the human GR. NPC, nuclear pore complex; BTM, basal transcription machinery; TBP, TATA-binding protein; nGRE, negative GRE; RE, response element.
